Pathway figure: Canonical, Noncanonical, and Endoglin/ALK-1 signaling pathways
Paper: Connective Tissue Disorders and Cardiovascular Complications: The indomitable role of Transforming Growth Factor-beta signaling. Jason B. Wheeler, et al. Adv Exp Med Biol. ;802:107-127. PMC4410689, F1
Candidate Mus musculus genes, from OCR of the figure and alias matching: Tgfbr1, Tgfbr2, Traf6

Caption: Canonical, Noncanonical, and Endoglin/ALK-1 signaling pathways. Both Canonical and Endoglin/ALK-1 TGF-Beta signaling is mediated by the phosphorylation of distinct receptor Smad proteins. Nuclear translocation requires Co-Smad binding in both pathways. Inside the nucleus, R- and Co-Smads form a complex with transcription factors to either repress or activate TGF-Beta related gene expression. The noncanonical pathway is mediated by TGFBRI, TRAF6, and TAK1 and results in the phosphorylation of MAPKs such as Erk1/2, JNK, and p38. These MAPKs can re-enter the Smad-dependent pathway through phosphorylation or mediate downstream signaling through other Smad-independent pathways. The lightning bolts represent mutations to the indicated proteins causative of the syndromes listed in red.
